EC 3.6.5.2: small monomeric GTPase (BRENDA) (part 6 of 9)
Crystal structure in Mus musculus: crystallization of M-ras in the GDP-bound and guanosine 5'-(beta,gamma-imido)triphosphate-bound forms, hanging-drop vapour diffusion method at 20°C using the reservoir solution containing 20% w/v polyethylene glycol 8000 and 50 mM potassium phosphate at a protein concentration of 10 mg/ml [Ye 2005]; hanging-drop vapour-diffusion method [Chavas 2007]; hanging drop vapour diffusion method, using 1.0 M sodium citrate trihydrate, 0.1 M sodium cacodylate, at pH 6.5 [Chavas 2008]
Cloning in Mus musculus: expressed in Escherichia coli BL21(DE3) LysS cells. Three crystal structures of Rab27b-GDP were solved in three different space groups: P6522, C2 and P212121 [Chavas 2007]; expressed in Escherichia coli strain BL21(DE3)-LysS [Chavas 2008]; expressed in Escherichia coli BL21 cells [Ji 2008]; genes rap1a and rap1b, genetic models [Jeyaraj 2011]; analysis of rhoB mRNA level by semi-quantitative real-time RT-PCR [Huelsenbeck 2013]; recombinant expression of GST-tagged RapI protein [Moon 2013]; heterologous expression of RhoA in Xenopus laevis oocytes. Expression of constitutively active RhoA in primary culture of spinal motoneurons also drastically reduces high-voltage-activated Ca2+ current amplitude [Rousset 2015]; quantitative RT-PCR enzyme expression analysis, cotransfection of the NF-kappaB reporter with TLR2, TLR3, and TLR4, CD14, MD2 and Rap2a encoding plasmids into HEK-293 cells, and further treating the cells with the TLR ligands [Carvalho 2019]
Purification in Mus musculus: GppNHp-bound Rab27a in complex with the Rab27-binding domain of exophilin4/Slp2-a effector, glutathione Sepharose 4B resin chromatography and Superdex-75 gel filtration [Chavas 2008]; glutathione-Sepharose bead chromatography [Lopez 2008]; glutathione-Sepharose 4B bead chromatography [Ji 2008]
Application in Mus musculus: medicine (regulation of small Rho GTPases might serve as a new pharmacological tool for protection of dendridic cell vaccines from tumor-induced inhibition and functional failure) [Tourkova 2007]; medicine (small Rho GTPases might serve as new targets for modulating functional activity of dendritic cell vaccines or endogenous dendritic cells in various immunotherapeutic or chemoimmunotherapeutic strategies) [Shurin 2008]; medicine (neither the overall survival nor the disease-free survival rate in diffuse large B-cell lymphoma can be linked to hypermutation of the RHOH gene) [Fueller 2008a]
Names used in Mus musculus: M-Ras [Ye 2005]; Rab23 [Guo 2006]; small GTPase Rab27b [Chavas 2007]; Ras GTPase [Martinez-Salgado 2008, Goldfinger 2008]; Rac1 GTPase [Debidda 2006]; small GTPase Rab21 [Pellinen 2006]; small Rho GTPase [Shurin 2008]; small GTPase ARF6 [Suzuki 2006]; small nuclear GTPase Ran [Clarke 2008]; Rab27a GTPase [Chavas 2008]; Rab38 [Osanai 2008]; small GTPase [Osanai 2008, Huelsenbeck 2013, Moon 2013, Kumar 2014, Rousset 2015, Miura 2017, Yoo 2019, Carvalho 2019]; Rap1 [Carmona 2009, Moon 2013]; Ras-associated protein 1 [Carmona 2009]; RhoH (initially named translation three four, RhoH is a GTPase-deficient so-called atypical Rho GTPase, RhoH is only found in vertebrates) [Fueller 2008a]; Cdc42 [Fuchs 2009, Williams 2008, Gerasimcik 2015]; Rac1 [Fuchs 2009, Savina 2009]; Rac2 [Savina 2009]; RalA [Lopez 2008]; RhoA [Yoshida 2009, Williams 2008, Moon 2013, Rousset 2015]; Rab18 [Martin 2008]; Rac1 (isoform) [Williams 2008, Ji 2008]; Rac2 (isoform) [Williams 2008, Ji 2008]; Rac3 (isoform) [Williams 2008]; Rac4 (isoform) [Williams 2008]; Rac1 (member of the Rho family of small GTPases) [Haditsch 2009]; Rac GTPase [Ji 2008]; Cdc42 (Cdc42 is a cell-cycle-specific regulator of exocytosis) [Wu 2008]; Rab GTPase [Wu 2008]; Ral GTPase [Wu 2008]; Rho GTPase [Wu 2008, Gerasimcik 2015]; Rho1 (Rho1 is important for the localization of the Sec3 component of the exocyst complex) [Wu 2008]; Rho3 (Rho3 is a direct regulator of exocytosis) [Wu 2008]; monomeric G protein [Jeyaraj 2011]; RAP [Jeyaraj 2011]; Rap GTPase [Jeyaraj 2011]; Ras related GTPase Rap [Jeyaraj 2011]; RhoB [Huelsenbeck 2013]; Rap1b [Kumar 2014]; Ras proximity 1 [Kumar 2014]; ADP-ribosylation factor 6 (UniProt) [Miura 2017, Yoo 2019]; Arf6 [Miura 2017, Yoo 2019]; Rap2a [Carvalho 2019]

Protein in Saccharomyces cerevisiae: studied in [Albert 1999, Haberland 1999, Stochaj 1998, Hall 1998, Jones 1995, Bourne 1991, Donaldson 2000, Kikuchi 2007, Fernandes 2006, Stroupe 2012, Kang 2019]
Natural substrates and products in Saccharomyces cerevisiae: GTP + H2O => GDP + phosphate [Albert 1999, Haberland 1999, Stochaj 1998, Hall 1998, Jones 1995, Donaldson 2000]; GTP + H2O => GDP + phosphate (unidirectional cycle in which exchange of GDP for GTP turns on a switch and GTP hydrolysis turns it off) [Bourne 1991]; Rho1p and its downstream regulatory pathways are involved in controlling cell size in Saccharomyces cerevisiae [Kikuchi 2007]; GTP + H2O -> GDP + phosphate (Rho3p and Rho4p are involved in regulating cell polarity by controlling polarized exocytosis. It is proposed that Wsc1p participates in the regulation of a Rho3/4-dependent cellular mechanism) [Fernandes 2006]; GTP + H2O -> GDP + phosphate [Kang 2019]
Substrates and products in Saccharomyces cerevisiae: vacuole fusion assays [Stroupe 2012]
Metals and ions in Saccharomyces cerevisiae: Mg2+ (required) [Kang 2019]
Activators (+) in Saccharomyces cerevisiae: GTPase activating protein GAP (Gyp1p, Gyp7p, specificity for Ypt/Rab GTPases, enhancement of intrinsic GTP hydrolysis rate) [Albert 1999]; GTPase activating protein GAP (complex formation with Ran, stimulates intrinsic GTPase activity) [Haberland 1999]; Cdc42 (activation of Rac) [Hall 1998]; GTPase activating protein GAP [Hall 1998]; guanine nucleotide exchange factor GEF (activation of RhoGTPases through direct protein-protein interaction) [Hall 1998]; lysophosphatidic acid (activation of Rho, assembly of contractile actin-myosin filaments and focal adhesion complexes) [Hall 1998]; Rac (activation of Rho, cross-talk between Ras- and Rho subfamilies) [Hall 1998]; guanine nucleotide exchange factor GEF (facilitates loading with GTP) [Jones 1995]; GTPase activating protein GAP (stimulating intrinsic GTPase acitivity) [Bourne 1991, Donaldson 2000]; guanine nucleotide exchange factor GEF [Donaldson 2000]; guanine nucleotide exchange factor (Ypt1p requires guanine nucleotide exchange factor for the GDP-GTP exchange and subsequent activation of the signaling process) [Kang 2019]; GTPase-activating proteins are required for hydrolysis of the bound GTP [Kang 2019]
Inhibitors (-) in Saccharomyces cerevisiae: guanine nucleotide dissociation inhibitor GDI (down-regulating GTPase activity, inhibition of nucleotide dissociation) [Hall 1998]
Function in Saccharomyces cerevisiae: physiological function (activity of Ypt7p in proteoliposome lipid mixing: Ypt7p is required for the lipid mixing of proteoliposomes lacking cardiolipin [1,3-bis-(sn-3-phosphatidyl)-sn-glycerol]. Omission of other lipids with negatively charged and/or small head groups does not cause Ypt7p dependence for lipid mixing. Disruption of cardiolipin synthase, CRD1, does not alter dependence on Rab GTPases for vacuole fusion. Lipid mixing of proteoliposomes lacking cardiolipin is completely dependent on the presence of Ypt7p. The recruitment of the HOPS, homotypic fusion and protein sorting, complex to membranes is the main function of enzyme Ypt7p. Ypt7p therefore must stimulate membrane fusion by a mechanism that is in addition to recruitment of HOPS to the membrane. Lipid mixing required soluble NSF (N-ethylmaleimide-sensitive factor)-attachment protein receptor proteins, Sec18p and Sec17p (yeast NSF and alpha-SNAP) and the HOPS (homotypic fusion and protein sorting)-class C vacuole protein sorting complex, but not the vacuolar Rab GTPase Ypt7p) [Stroupe 2012]; evolution (Ypt1p is a member of the Rab family of small GTPases. A large number of small GTPases belonging to the Rab family play a role in vesicular trafficking) [Kang 2019]; malfunction (temperature-sensitive growth phenotype of the ypt1-G80D mutant strain. Complete knockout of the YPT1 gene in yeast is lethal. Abrogation of heat-shock-induced Ypt1p chaperone function by the G80D mutation lowers cell viability largely by hindering metabolism and cellular energy generation. Mutant Ypt1pG80D retains GTPase activity but loses molecular chaperone activity) [Kang 2019]; metabolism (identification of diverse putative Ypt1p-regulatory proteins under heat-shock, overview) [Kang 2019]; Ypt1p cycles between an active GTP-bound form and an inactive GDP-bound form. Native-PAGE analysis confirms that heat-shock treatment induces the reversible formation of high-molecular-weight protein complexes containing Ypt1p in vivo [Kang 2019]; physiological function (Ypt1p, a Rab family small GTPase protein, exhibits a stress-driven structural and functional switch from a GTPase to a molecular chaperone, and mediates thermo tolerance in Saccharomyces cerevisiae. The enzyme Ypt1p has another function in addition to its well-known GTPase function, which is temperature-dependent and promotes the survival and growth of cells under heat-stress. The GTPase activity of Ypt1p is not essential for the growth of yeast at elevated temperatures. Ypt1p controls an abundance of proteins involved in metabolism, protein synthesis, cellular energy generation, stress response, and DNA regulation. Ypt1p is essential for multiple steps of the yeast secretory pathway, including endoplasmic reticulum to cis-Golgi and cis- to medial-Golgi transport. Ypt1p essentially regulates fundamental cellular processes under heat-stress conditions by acting as a molecular chaperone) [Kang 2019]
Localisation in Saccharomyces cerevisiae: nuclear pore complex (RanGTPase activating protein-Ran complex, stimulation of GTP hydrolysis, terminating export) [Haberland 1999]; nuclear pore complex (cytosolic surface) [Haberland 1999, Stochaj 1998]; nucleus [Haberland 1999]; nuclear pore complex (direct interaction with nucleoporin Nsp1p) [Stochaj 1998]; nucleus (interaction with different nuclear factors) [Stochaj 1998]; cytosol (Rho GTPase, partially cytosolic in association with guanine nucleotide dissociation inhibitor) [Hall 1998]; COPI-coated vesicle (Arf1, Arf2) [Donaldson 2000]; vacuole [Stroupe 2012]
Source tissue in Saccharomyces cerevisiae: cell culture [Jones 1995]
Variants in Saccharomyces cerevisiae: R142G K143M K144I (triple mutation prevents interaction with Nsp1p nucleoporin) [Stochaj 1998]; D124N (Ypt1, changed nucleotide specificity from guanine to xanthine, complete inhibition of guanosine nucleotide exchange factor-mediated nucleotide exchange) [Jones 1995]; G80D (the Ypt1pG80D mutant protein has normal GTPase function and the ypt1-G80D mutant strain displays normal growth and nearly normal endoplasmic reticulum-to-Golgi vesicle trafficking at typical growth temperature (30°C), but experiences growth retardation at an elevated temperature (37°C). Ypt1pG80D does not undergo a heat-shock-induced structural change in vivo. Ypt1pG80D loses molecular chaperone activity. Sodium 4-phenylbutyric acid (PBA), a chemical chaperone, increases the thermotolerance of mutant ypt1-G80D cells, although it is not restored to the level seen for the wild-type YPT1 strain) [Kang 2019]
Subunits in Saccharomyces cerevisiae: heteromer (association in a high molecular weight complex with different other proteins, gel filtration) [Stochaj 1998]; heteromer [Hall 1998]
pH optimum in Saccharomyces cerevisiae: 7.5 (assay at) [Kang 2019]
Temperature optimum in Saccharomyces cerevisiae: 30 °C (assay at) [Kang 2019]
Crystal structure in Saccharomyces cerevisiae: complex of Arf guanosine nucleotide activator protein to Arf1-GDP [Donaldson 2000]
Cloning in Saccharomyces cerevisiae: expression in Escherichia coli [Haberland 1999, Stochaj 1998, Jones 1995]; gene YPT1, recombinant expression of GST-tagged wild-type and mutant enzymes in Escherichia coli strain BL21(DE3)pLysS [Kang 2019]
Purification in Saccharomyces cerevisiae: recombinant enzymes, affinity chromatography [Haberland 1999, Stochaj 1998]; vacuole preparation [Stroupe 2012]; recombinant GST-tagged wild-type and mutant enzymes from Escherichia coli strain BL21(DE3)pLysS by glutathione affinity chromatography, the GST-tag is removed by thrombin cleavage, followed by heparin affinity chromatography, DnaK removal by ATP affinity chromatography, and dialysis [Kang 2019]
Names used in Saccharomyces cerevisiae: Ypt7 (Rab transport GTPases) [Albert 1999]; Gsp1p (homologue of Ran, Ras-related GTPase) [Stochaj 1998]; Cdc42 (Rho subfamily) [Hall 1998]; Rac1 (Rho subfamily) [Hall 1998]; RhoA (Rho subfamily) [Hall 1998]; Ypt1 (Rab transport GTpase) [Jones 1995]; RAS1 [Bourne 1991]; RAS2 [Bourne 1991]; Arf 1-6 (key regulators of membrane dynamics) [Donaldson 2000]; Rho-type GTPase [Kikuchi 2007]; Rho1p [Kikuchi 2007]; Rho3p [Fernandes 2006]; vacuolar Rab GTPase [Stroupe 2012]; Ypt7p [Stroupe 2012]; small GTPase [Kang 2019]; Ypt1 [Kang 2019]; Ypt1p [Kang 2019]

Protein in Rattus sp.: studied in [Finlin 2000, Dumas 1999, Kim 1997, Fukui 1997, Geyer 1997, Yamamoto 1990, Moran 1991]
Natural substrates and products in Rattus sp.: GTP + H2O => GDP + phosphate (slow time-dependent GTPase activity) [Finlin 2000]; GTP + H2O => GDP + phosphate [Dumas 1999, Fukui 1997, Yamamoto 1990, Moran 1991]; GTP + H2O => GDP + phosphate (Rho A-linked pathway important in the endothelin-1 signaling to c-fos SRC) [Kim 1997]; GTP + H2O => GDP + phosphate (increased rate of nucleotide dissociation by interaction with guanosine exchanges factors that facilitates loading with GTP) [Geyer 1997]
Substrates and products in Rattus sp.: GTP + H2O => GDP + phosphate (increased rate of nucleotide dissociation by interaction with guanosine exchange factors that facilitates loading with GTP) [Geyer 1997]
Metals and ions in Rattus sp.: Mg2+ (1 mM required for optimal activity, involved in binding of beta- and gamma-phosphates of GTP) [Finlin 2000]; Mg2+ (octahedrally coordinated) [Dumas 1999]
Activators (+) in Rattus sp.: GTPase activating protein GAP (specific for Rab3 subfamiliy) [Fukui 1997]; GTPase activating protein GAP (for Ras-related proteins, stimulates intrinsic GTPase reaction) [Geyer 1997]; guanine nucleotide exchange factor GEF (facilitates loading with GTP) [Geyer 1997]; GTPase activating protein GAP (specific for rhoB p20) [Yamamoto 1990]; GTPase activating protein GAP (stimulating intrinsic GTPase acitivity) [Moran 1991]
Inhibitors (-) in Rattus sp.: ethylenediaminetetraacetic acid (binding of GTP completely abolished) [Finlin 2000]; GTP (competitive inhibition of GTPase activity) [Finlin 2000]; guanine nucleotide dissociation inhibitor GDI (down-regulating GTPase activity, inhibition of nucleotide dissociation) [Geyer 1997]
Localisation in Rattus sp.: cytosol [Finlin 2000]; plasma membrane [Finlin 2000]
Source tissue in Rattus sp.: brain (mRNA expressed at highest levels) [Finlin 2000]; heart (barely detectable mRNA expression) [Finlin 2000]; kidney (mRNA expressed at highest levels) [Finlin 2000]; liver (low expression levels of mRNA) [Finlin 2000]; lung (barely detectable mRNA expression) [Finlin 2000]; skeletal muscle (barely detectable mRNA expression) [Finlin 2000]; fibroblast [Kim 1997, Moran 1991]; brain [Yamamoto 1990]
Post-translational modification in Rattus sp.: lipoprotein [Fukui 1997]
Variants in Rattus sp.: truncation of C-terminal 32 residues leads to dissociation from the plasma membrane and redistribution to the cytosol [Finlin 2000]
Molecular weight in Rattus sp.: 30030 Da (calculation from sequence of cDNA) [Finlin 2000]
Stability in Rattus sp.: 1 mM Mg2+, 0.01 mM GDP stabilize during storage [Finlin 2000]
Storage in Rattus sp.: -70°C, 50 mM Tris-HCl, pH 7.5, 0.01 mM GDP, 150 mM NaCl, 1 mM Mg2+, 1 mM DTT, 10% glycerol, v/v [Finlin 2000]
Crystal structure in Rattus sp.: 2.0 A resolution, GppNHp-bound Rab3A [Dumas 1999]; Arf1, complexed to GDP, common G domain topology [Geyer 1997]
Cloning in Rattus sp.: expression in Escherichia coli [Finlin 2000, Dumas 1999, Kim 1997, Fukui 1997]; expression in mammalian cell culture [Finlin 2000]; expression in insect cell culture [Fukui 1997]
Purification in Rattus sp.: near homogeneity, recombinant enzyme, affinity chromatography [Finlin 2000]; recombinant enzymes, affinity chromatography [Fukui 1997]
Names used in Rattus sp.: Rem2 (Rem/Rad/Gem/Kir family of small Ras-related GTPases) [Finlin 2000]; Rab3A (Rab GTPase, regulates vesicle trafficking) [Dumas 1999, Fukui 1997]; RhoA (Rho subfamily) [Kim 1997]; Arf 1 [Geyer 1997]; RAS [Geyer 1997]; rhoB p20 (ras p21-like) [Yamamoto 1990]; p21 ras [Moran 1991]

Protein in Suberites domuncula: A1XKQ5, A1XKQ6, A1XKQ7, A1XKQ8, A1XKQ9, A1XKR0, A1XKR1, A1XKR2, A1XKR3, A1XKR5, A1XKR6, A1XKR7, A1XKR8, A1XKR9, A1XKS0, A1XKS1, A1XKS2, A1XKS3, A1XKS4, A1XKS5, A1XKS6, A1XKS7, A1XKS8, A1XKS9, A1XKT0, A1XKT1, A1XKT2, A1XKT3, A1XKT4, A1XKT5, A1XKT6, A1XKT7, A1XKT8, A1XKT9, A1XKU0, A1XKU1, A1XKU2, A1XKU3, A1XKU4, A1XKU5, ras (O97342), cdc42 (Q4H115), rhoA (Q4H116) (A1XKQ5: fragment; A1XKU5: fragment) [Liao 2008]
Names used in Suberites domuncula: SdArf1 [Liao 2008]; SdArf1-like [Liao 2008]; SdArf10 [Liao 2008]; SdArf5 [Liao 2008]; SdArf6 [Liao 2008]; SdArl1 [Liao 2008]; SdCdc42 [Liao 2008]; SdK-Ras2 [Liao 2008]; SdRab-like1 [Liao 2008]; SdRab-like2 [Liao 2008]; SdRab-like3 [Liao 2008]; SdRab-like4 [Liao 2008]; SdRab-like5 [Liao 2008]; SdRab-like6 [Liao 2008]; SdRab1-like [Liao 2008]; SdRab10 [Liao 2008]; SdRab11 [Liao 2008]; SdRab14 [Liao 2008]; SdRab18 [Liao 2008]; SdRab2 [Liao 2008]; SdRab20-like [Liao 2008]; SdRab21 [Liao 2008]; SdRab21-like [Liao 2008]; SdRab24 [Liao 2008]; SdRab28 [Liao 2008]; SdRab3 [Liao 2008]; SdRab32 [Liao 2008]; SdRab35 [Liao 2008]; SdRab39 [Liao 2008]; SdRab4 [Liao 2008]; SdRab41/43 [Liao 2008]; SdRab5 [Liao 2008]; SdRab8 [Liao 2008]; SdRac [Liao 2008]; SdRalA [Liao 2008]; SdRan [Liao 2008]; SdRap1 [Liao 2008]; SdRap1-like [Liao 2008]; SdRheb [Liao 2008]; SdRho1 [Liao 2008]; SdRho2 [Liao 2008]; SdRho3 [Liao 2008]

Protein in Bos taurus: studied in [Illenberger 1998, Geyer 1997, Ueda 1990, Yamamoto 1990, Tzima 2006, Ganter 2009]
Natural substrates and products in Bos taurus: GTP + H2O => GDP + phosphate [Illenberger 1998, Ueda 1990, Yamamoto 1990]; GTP + H2O => GDP + phosphate (increased rate of nucleotide dissociation by interaction with guanosine exchanges factors that facilitates loading with GTP) [Geyer 1997]; role of small GTPases in endothelial cytoskeletal dynamics and the shear stress response [Tzima 2006]
Substrates and products in Bos taurus: guanosine 5'-O-(3-thiotriphosphate) + H2O -> guanosine 5'-O-diphosphate + thiophosphate (poorly hydrolyzable, GTP[S]-activated Rac1 and Cdc42, but not RhoA, stimulate activity of phospholipase C-beta2 protein in complex with Rho GDP dissociation inhibitor protein LyGDL) [Illenberger 1998]; GTP + H2O => GDP + phosphate (increased rate of nucleotide dissociation by interaction with guanosine exchange factors that facilitates loading with GTP) [Geyer 1997]
Activators (+) in Bos taurus: GTPase activating protein GAP (for Ras-related proteins, stimulates intrinsic GTPase reaction) [Geyer 1997]; guanine nucleotide exchange factor GEF (facilitates loading with GTP) [Geyer 1997]; GTPase activating protein GAP (specific for rhoB p20) [Yamamoto 1990]; exposure of confluent lung endothelial cell monolayers to wild type Pseudomonase aeruginosa strain PAK causes a significant increase in RhoA activity within 10 min [Ganter 2009]
Inhibitors (-) in Bos taurus: guanine nucleotide dissociation inhibitor GDI [Geyer 1997]; guanine nucleotide dissociation inhibitor GDI (inhibits the dissociation of GDP from and the binding of GTP to rhoB p20) [Ueda 1990]; exposure of confluent lung endothelial cell monolayers to wild type Pseudomonase aeruginosa strain PAK causes a significant decrease in Rac1 activity within 10 min [Ganter 2009]
Source tissue in Bos taurus: neutrophil (Cdc42Hs, Rac1, members of Rho GTPase subfamily) [Illenberger 1998]; brain [Ueda 1990, Yamamoto 1990]; aortic endothelial cell [Tzima 2006]; lung endothelium [Ganter 2009]; pulmonary artery endothelial cell (macrovascular lung pulmonary artery endothelial cell) [Ganter 2009]
Variants in Bos taurus: F37A (Cdc42Hs, fails to stimulate phospholipase C beta2 protein) [Illenberger 1998]; Y40C (Cdc42Hs, fails to stimulate phospholipase C beta2 protein) [Illenberger 1998]
Subunits in Bos taurus: dimer (complex of 1 * 23000 for Cdc42Hs + 1 * 26000 for regulatory protein LyGDL, SDS-PAGE, immunostaining) [Illenberger 1998]
Molecular weight in Bos taurus: 23000 Da (Cdc42Hs, SDS-PAGE) [Illenberger 1998]; 26000 Da (complex of 1 * 23000 for Cdc42Hs + 1 * 26000 for regulatory protein LyGDL, SDS-PAGE, immunostaining) [Illenberger 1998]
Cloning in Bos taurus: expression in Escherichia coli [Illenberger 1998]; expression in Sf9 cells [Illenberger 1998]
Purification in Bos taurus: recombinant enzymes, affinity chromatography [Illenberger 1998]
Names used in Bos taurus: Rac1 (Rho subfamily) [Illenberger 1998, Geyer 1997]; RhoA (Rho subfamily) [Illenberger 1998]; RAS [Geyer 1997]; rhoA p21 (ras p21-like) [Ueda 1990]; rhoB p20 (ras p21-like) [Ueda 1990, Yamamoto 1990]; Rac1 [Ganter 2009]; RhoA [Ganter 2009]

References:
[Finlin 2000] Finlin, B.S.; Shao, H.; Kadono-Okuda, K.; Guo, N.; Andres, D.A. Rem2, a new member of the Rem/Rad/Gem/Kir family of Ras-related GTPases (2000), Biochem. J., 347, 223-231.
[Albert 1999] Albert, S.; Will, E.; Gallwitz, D. Identification of the catalytic domains and their functionally critical arginine residues of two yeast GTPase-activating proteins specific for Ypt/Rab transport GTPases (1999), EMBO J., 18, 5216-5225.
[Haberland 1999] Haberland, J.; Gerke, V. Conserved charged residues in the leucin-rich repeat domain of the Ran GTPase activating protein are required for Ran binding and GTPase activation (1999), Biochem. J., 343, 653-662.
[Illenberger 1998] Illenberger, D.; Schwald, F.; Pimmer, D.; Binder, W.; Maier, G.; Dietrich, A.; Gierschik, P. Stimulation of phospholipase C-beta2 by the Rho GTPases Cdc42Hs and Rac1 (1998), EMBO J., 17, 6241-6249.
[Stochaj 1998] Stochaj, U.; Hejazi, M.; Belhumeur, P. The small GTPase Gsp1p binds to the repeat domain of the nucleoporin Nsp1p (1998), Biochem. J., 330, 421-427.
[Hall 1998] Hall, A. Rho GTPases and the actin cytoskeleton (1998), Science, 279, 509-514.
[Dumas 1999] Dumas, J.J.; Zhu, Z.; Conolly, J.L.; Lambright, D.G. Structural basis of activation and GTP hydrolysis in Rab proteins (1999), Structure, 7, 413-423.
[Kim 1997] Kim, J.H.; Cho, Y.S.; Kim, B.C.; Kim, Y.S.; Lee, G.S. Role of Rho GTPase in the endothelin-1-induced nuclear signaling (1997), Biochem. Biophys. Res. Commun., 232, 223-226.
[Fukui 1997] Fukui, K.; Sasaki, T.; Imazumi, K.; Matsuura, Y.; Nakanishi, H.; Takai, Y. Isolation and characterization of a GTPase activating protein specific for the Rab3 subfamily of small G proteins (1997), J. Biol. Chem., 272, 4655-4658.
[Geyer 1997] Geyer, M.; Wittinghofer, A. GEFs, GAPs, GDIs and effectors: taking a closer (3D) look at the regulation of Ras-related GTP-binding protein (1997), Curr. Opin. Struct. Biol., 7, 786-792.
[Jones 1995] Jones, S.; Litt, R. J.; Richardson, C.J.; Segev, N. Requirement of nucleotide exchange factor for Ypt1 GTPase mediated protein transport (1995), J. Cell Biol., 130, 1051-1061.
[Ueda 1990] Ueda, T.; Kikuchi, A.; Ohga, N.; Yamamoto, J.; Takai, Y. Purification and characterization from bovine brain cytosol of a novel regulatory protein inhibiting the dissociation of GDP from and the subsequent binding of GTP to rhoB p20, a ras p21-like GTP-binding protein (1990), J. Biol. Chem., 265, 9373-9380.
[Yamamoto 1990] Yamamoto, J.; Kikuchi, A.; Ueda, T.; Ohga, N.; Takai, Y. A GTPase-activating protein for rhoB p20, a ras p21-like GTP-binding protein - partial purification, characterization and subcellular distribution in rat brain (1990), Mol. Brain Res., 8, 105-111.
[Moran 1991] Moran, M.F.; Polakis, P.; McCormick, F.; Pawson, T.; Ellis, C. Protein-tyrosine kinases regulate the phosphorylation, protein interactions, subcellular distribution, and activity of p21ras GTPase-activating protein (1991), Mol. Cell. Biol., 11, 1804-1812.
[Bourne 1991] Bourne, H.R.; Sanders, D.A.; McCormick, F. The GTPase superfamily: conserved structure and molecular mechanism (1991), Nature, 349, 117-127.
[Donaldson 2000] Donaldson, J.G.; Jackson, C.L. Regulators and effectors of the ARF GTPases (2000), Curr. Opin. Cell Biol., 12, 475-482.
[Ye 2005] Ye, M.; Shima, F.; Muraoka, S.; Liao, J.; Okamoto, H.; Yamamoto, M.; Tamura, A.; Yagi, N.; Ueki, T.; Kataoka, T. Crystal structure of M-Ras reveals a GTP-bound off state conformation of Ras family small GTPases (2005), J. Biol. Chem., 280, 31267-31275.
[Guo 2006] Guo, A.; Wang, T.; Ng, E.L.; Aulia, S.; Chong, K.H.; Teng, F.Y.; Wang, Y.; Tang, B.L. Open brain gene product Rab23: expression pattern in the adult mouse brain and functional characterization (2006), J. Neurosci. Res., 83, 1118-1127.
[Chavas 2007] Chavas, L.M.; Torii, S.; Kamikubo, H.; Kawasaki, M.; Ihara, K.; Kato, R.; Kataoka, M.; Izumi, T.; Wakatsuki, S. Structure of the small GTPase Rab27b shows an unexpected swapped dimer (2007), Acta Crystallogr. Sect. D, 63, 769-779.
[Liao 2008] Liao, J.; Shima, F.; Araki, M.; Ye, M.; Muraoka, S.; Sugimoto, T.; Kawamura, M.; Yamamoto, N.; Tamura, A.; Kataoka, T. Two conformational states of Ras GTPase exhibit differential GTP-binding kinetics (2008), Biochem. Biophys. Res. Commun., 369, 327-332.
[Martinez-Salgado 2008] Martinez-Salgado, C.; Rodriguez-Pena, A.B.; Lopez-Novoa, J.M. Involvement of small Ras GTPases and their effectors in chronic renal disease (2008), Cell. Mol. Life Sci., 65, 477-492.
[Tzima 2006] Tzima, E. Role of small GTPases in endothelial cytoskeletal dynamics and the shear stress response (2006), Circ. Res., 98, 176-185.
[Kikuchi 2007] Kikuchi, Y.; Mizuuchi, E.; Nogami, S.; Morishita, S.; Ohya, Y. Involvement of Rho-type GTPase in control of cell size in Saccharomyces cerevisiae (2007), FEMS Yeast Res., 7, 569-578.
[Debidda 2006] Debidda, M.; Williams, D.A.; Zheng, Y. Rac1 GTPase regulates cell genomic stability and senescence (2006), J. Biol. Chem., 281, 38519-38528.
[Pellinen 2006] Pellinen, T.; Arjonen, A.; Vuoriluoto, K.; Kallio, K.; Fransen, J.A.; Ivaska, J. Small GTPase Rab21 regulates cell adhesion and controls endosomal traffic of beta1-integrins (2006), J. Cell Biol., 173, 767-780.
[Tourkova 2007] Tourkova, I.L.; Shurin, G.V.; Wei, S.; Shurin, M.R. Small rho GTPases mediate tumor-induced inhibition of endocytic activity of dendritic cells (2007), J. Immunol., 178, 7787-7793.
[Shurin 2008] Shurin, G.V.; Tourkova, I.L.; Shurin, M.R. Low-dose chemotherapeutic agents regulate small Rho GTPase activity in dendritic cells (2008), J. Immunother., 31, 491-499.
[Fernandes 2006] Fernandes, H.; Roumanie, O.; Claret, S.; Gatti, X.; Thoraval, D.; Doignon, F.; Crouzet, M. The Rho3 and Rho4 small GTPases interact functionally with Wsc1p, a cell surface sensor of the protein kinase C cell-integrity pathway in Saccharomyces cerevisiae (2006), Microbiology, 152, 695-708.
[Goldfinger 2008] Goldfinger, L.E. Choose your own path: specificity in Ras GTPase signaling (2008), Mol. Biosyst., 4, 293-299.
[Suzuki 2006] Suzuki, T.; Kanai, Y.; Hara, T.; Sasaki, J.; Sasaki, T.; Kohara, M.; Maehama, T.; Taya, C.; Shitara, H.; Yonekawa, H.; Frohman, M.A.; Yokozeki, T.; Kanaho, Y. Crucial role of the small GTPase ARF6 in hepatic cord formation during liver development (2006), Mol. Cell. Biol., 26, 6149-6156.
[Clarke 2008] Clarke, P.R.; Zhang, C. Spatial and temporal coordination of mitosis by Ran GTPase (2008), Nat. Rev. Mol. Cell Biol., 9, 464-477.
[Chavas 2008] Chavas, L.M.; Ihara, K.; Kawasaki, M.; Kato, R.; Izumi, T.; Wakatsuki, S. Purification, crystallization and preliminary X-ray crystallographic analysis of Rab27a GTPase in complex with exophilin4/Slp2-a effector (2008), Acta Crystallogr. Sect. F, 64, 599-601.
[Osanai 2008] Osanai, K.; Oikawa, R.; Higuchi, J.; Kobayashi, M.; Tsuchihara, K.; Iguchi, M.; Jongsu, H.; Toga, H.; Voelker, D.R. A mutation in Rab38 small GTPase causes abnormal lung surfactant homeostasis and aberrant alveolar structure in mice (2008), Am. J. Pathol., 173, 1265-1274.
[Ganter 2009] Ganter, M.T.; Roux, J.; Su, G.; Lynch, S.V.; Deutschman, C.S.; Weiss, Y.G.; Christiaans, S.C.; Myazawa, B.; Kipnis, E.; Wiener-Kronish, J.P.; Howard, M.; Pittet, J.F. Role of small GTPases and alphavbeta5 integrin in Pseudomonas aeruginosa-induced increase in lung endothelial permeability (2009), Am. J. Respir. Cell Mol. Biol., 40, 108-118.
[Carmona 2009] Carmona, G.; Goettig, S.; Orlandi, A.; Scheele, J.; Baeuerle, T.; Jugold, M.; Kiessling, F.; Henschler, R.; Zeiher, A.M.; Dimmeler, S.; Chavakis, E. Role of the small GTPase Rap1 for integrin activity regulation in endothelial cells and angiogenesis (2009), Blood, 113, 488-497.
[Fueller 2008a] Fueller, F.; Kubatzky, K.F. The small GTPase RhoH is an atypical regulator of haematopoietic cells (2008), Cell Commun. Signal., 6, 6-6.
[Fuchs 2009] Fuchs, S.; Herzog, D.; Sumara, G.; Buechmann-Moller, S.; Civenni, G.; Wu, X.; Chrostek-Grashoff, A.; Suter, U.; Ricci, R.; Relvas, J.B.; Brakebusch, C.; Sommer, L. Stage-specific control of neural crest stem cell proliferation by the small Rho GTPases Cdc42 and Rac1 (2009), Cell Stem cell, 4, 236-247.
[Savina 2009] Savina, A.; Peres, A.; Cebrian, I.; Carmo, N.; Moita, C.; Hacohen, N.; Moita, L.F.; Amigorena, S. The small GTPase Rac2 controls phagosomal alkalinization and antigen crosspresentation selectively in CD8+ dendritic cells (2009), Immunity, 30, 544-555.
[Lopez 2008] Lopez, J.A.; Kwan, E.P.; Xie, L.; He, Y.; James, D.E.; Gaisano, H.Y. The RalA GTPase is a central regulator of insulin exocytosis from pancreatic islet beta cells (2008), J. Biol. Chem., 283, 17939-17945.
[Yoshida 2009] Yoshida, T.; Clark, M.F.; Stern, P.H. The small GTPase RhoA is crucial for MC3T3-E1 osteoblastic cell survival (2009), J. Cell. Biochem., 106, 896-902.
[Martin 2008] Martin, S.; Parton, R.G. Characterization of Rab18, a lipid droplet-associated small GTPase (2008), Methods Enzymol., 438, 109-129.
[Williams 2008] Williams, D.A.; Zheng, Y.; Cancelas, J.A. Rho GTPases and regulation of hematopoietic stem cell localization (2008), Methods Enzymol., 439, 365-393.
[Haditsch 2009] Haditsch, U.; Leone, D.P.; Farinelli, M.; Chrostek-Grashoff, A.; Brakebusch, C.; Mansuy, I.M.; McConnell, S.K.; Palmer, T.D. A central role for the small GTPase Rac1 in hippocampal plasticity and spatial learning and memory (2009), Mol. Cell. Neurosci., 41, 409-419.
[Ji 2008] Ji, P.; Jayapal, S.R.; Lodish, H.F. Enucleation of cultured mouse fetal erythroblasts requires Rac GTPases and mDia2 (2008), Nat. Cell Biol., 10, 314-321.
[Wu 2008] Wu, H.; Rossi, G.; Brennwald, P. The ghost in the machine: small GTPases as spatial regulators of exocytosis (2008), Trends Cell Biol., 18, 397-404.
[Jeyaraj 2011] Jeyaraj, S.C.; Unger, N.T.; Chotani, M.A. Rap1 GTPases: an emerging role in the cardiovasculature (2011), Life Sci., 88, 645-652.
[Stroupe 2012] Stroupe, C. The yeast vacuolar Rab GTPase Ypt7p has an activity beyond membrane recruitment of the homotypic fusion and protein sorting-Class C Vps complex (2012), Biochem. J., 443, 205-211.
[Huelsenbeck 2013] Huelsenbeck, S.C.; Roggenkamp, D.; May, M.; Huelsenbeck, J.; Brakebusch, C.; Rottner, K.; Ladwein, M.; Just, I.; Fritz, G.; Schmidt, G.; Genth, H. Expression and cytoprotective activity of the small GTPase RhoB induced by the Escherichia coli cytotoxic necrotizing factor 1 (2013), Int. J. Biochem. Cell Biol., 45, 1767-1775.
[Moon 2013] Moon, M.Y.; Kim, H.J.; Kim, J.G.; Lee, J.Y.; Kim, J.; Kim, S.C.; Choi, I.G.; Kim, P.H.; Park, J.B. Small GTPase Rap1 regulates cell migration through regulation of small GTPase RhoA activity in response to transforming growth factor-beta1 (2013), J. Cell. Physiol., 228, 2119-2126.
[Kumar 2014] Kumar, S.; Xu, J.; Kumar, R.S.; Lakshmikanthan, S.; Kapur, R.; Kofron, M.; Chrzanowska-Wodnicka, M.; Filippi, M.D. The small GTPase Rap1b negatively regulates neutrophil chemotaxis and transcellular diapedesis by inhibiting Akt activation (2014), J. Exp. Med., 211, 1741-1758.
[Gerasimcik 2015] Gerasimcik, N.; Dahlberg, C.I.; Baptista, M.A.; Massaad, M.J.; Geha, R.S.; Westerberg, L.S.; Severinson, E. The Rho GTPase Cdc42 is essential for the activation and function of mature B cells (2015), J. Immunol., 194, 4750-4758.
[Rousset 2015] Rousset, M.; Cens, T.; Menard, C.; Bowerman, M.; Bellis, M.; Bruses, J.; Raoul, C.; Scamps, F.; Charnet, P. Regulation of neuronal high-voltage activated CaV2 Ca2+ channels by the small GTPase RhoA (2015), Neuropharmacology, 97, 201-209.
[Miura 2017] Miura, Y.; Kanaho, Y. ACAP3, the GTPase-activating protein specific to the small GTPase Arf6, regulates neuronal migration in the developing cerebral cortex (2017), Biochem. Biophys. Res. Commun., 493, 1089-1094 .
[Yoo 2019] Yoo, J.; Brady, S.; Acosta-Alvarez, L.; Rogers, A.; Peng, J.; Sorensen, L.; Wolff, R.; Mleynek, T.; Shin, D.; Rich, C.; Kircher, D.; Bild, A.; Odelberg, S.; Li, D.; Holmen, S.; Grossmann, A. The small GTPase ARf6 activates PI3K in melanoma to induce a prometastatic state (2019), Cancer Res., 79, 2892-2908 .
[Kang 2019] Kang, C.H.; Park, J.H.; Lee, E.S.; Paeng, S.K.; Chae, H.B.; Chi, Y.H.; Lee, S.Y. Exploring novel functions of the small GTPase Ypt1p under heat-shock by characterizing a temperature-sensitive mutant yeast strain, ypt1-G80D (2019), Int. J. Mol. Sci., 20, 132 .
[Carvalho 2019] Carvalho, B.C.; Oliveira, L.C.; Rocha, C.D.; Fernandes, H.B.; Oliveira, I.M.; Leao, F.B.; Valverde, T.M.; Rego, I.M.G.; Ghosh, S.; Silva, A.M. Both knock-down and overexpression of Rap2a small GTPase in macrophages result in impairment of NF-kappaB activity and inflammatory gene expression (2019), Mol. Immunol., 109, 27-37 .